Candidate Homo sapiens genes, from OCR of the figure and alias matching: HLA-DRB1, BHMT, MTHFR, CBS

Caption: Homocysteine metabolism in the liver. Homocysteine (Hcy) is methylated to methionine (Met) by cobalamin-dependent methionine synthase (MS) and betaine homocysteine S-methyltransferase (BHMT) using 5-methyltetrahydrofolate (CH3-THF) and betaine (Bet) as the methyl donors, respectively. Methionine adenosyltransferase (MAT) adenylates Met to S-adenosylmethionine (SAM), which is a methyl donor for numerous SAM-dependent methyltransferases in the cell. SAM-dependent methyl transfer yields a methylated product (CH3-X) and S-adenosylhomosysteine (SAH). SAH hydrolase catalyzes the reversible hydrolysis of SAH to Hcy and adenosine. Serine hydroxymethyltransferase (SHMT) catalyzes a one carbon transfer from serine (Ser) to tetrahydrofolate (THF) forming methylene-THF (CH2-THF) and glycine (Gly), and then CH2-THF is reduced to CH3-THF by methylenetetrahydrofolate reductase (MTHFR). Transsulfuration pathway. Cystathionine β-synthase (CBS) conjugates Ser and Hcy to form cystathionine (CTH), which is hydrolyzed to cysteine (Cys), α-ketobutyrate and ammonium ion by cystathionase. Cys can be utilized for protein, glutathione (GSH) or taurine (Tau) synthesis in a multiply step (ms) reaction. Histidine oxidation. Histidine (His) is sequentially oxidized to glutamate (Glu) and formimino-THF (NHCH-THF). Regulation by SAM. SAM is an allosteric inhibitor of MTHFR (indirectly decreases Hcy methylation) and is a required allosteric activator of CBS (increases Hcy catabolism). SAM also inhibits BHMT transcription.
Paper: Dietary intake of S-(α-carboxybutyl)-DL-homocysteine induces hyperhomocysteinemia in rats. Jana Strakova, et al. Nutr Res. ;30(7):492-500. PMC2929918, F1
Pathway figure: Homocysteine metabolism in the liver
